# FlpA - Lactobacillaceae

Organism: Lactobacillaceae
Source: RegPrecise 3
Regulator type: Transcription factor
Regulation mode: activator (repressor)
Genomes: Leuconostoc mesenteroides subsp. mesenteroides ATCC 8293 (4 genes); Oenococcus oeni PSU-1 (3 genes); Lactobacillus plantarum WCFS1 (5 genes); Lactobacillus johnsonii NCC 533 (2 genes); Lactobacillus acidophilus NCFM (4 genes); Pediococcus pentosaceus ATCC 25745 (4 genes); Lactobacillus sakei subsp. sakei 23K (4 genes); Lactobacillus delbrueckii subsp. bulgaricus ATCC BAA-365 (2 genes); Lactobacillus casei ATCC 334 (4 genes); Lactobacillus fermentum IFO 3956 (7 genes); Lactobacillus salivarius subsp. salivarius UCC118 (4 genes); Lactobacillus reuteri JCM 1112 (3 genes); Lactobacillus rhamnosus GG (2 genes)
Most common sites: TTCTTGACGGCCGTCAAGTT, AACTTGACGGCCGTCAAGAA, AAATTGACGATCATCAAGTT, AAGTTGATGAGGATCAATTA, AAATTGATGATAATCAATTT, TAATTGATCTATATCAAGTA

Regulated gene orthologs, most conserved first:
- copZ (Copper chaperone): 13 of 13 genomes (LEUM_A04, OEOE_0354, lp_3442, LJ1695, LBA0542, PEPE_0409, LSA1783, LBUL_0428, LSEI_0071, LAF_1466, LSL_1784, LAR_1340, LGG_00083)
- cadA (Lead, cadmium, zinc and mercury transporting ATPase (EC:3.6.3.-)): 11 of 13 genomes (LEUM_A03, lp_3435, LJ1696, LBA0541, PEPE_0411, LSA1784, LBUL_0427, LSEI_0070, LAF_1702, LSL_1786, LGG_00082)
- dps (Non-specific DNA-binding protein Dps / Iron-binding ferritin-like antioxidant protein / Ferroxidase (EC 1.16.3.1)): 10 of 13 genomes (LEUM_A05, OEOE_0353, lp_3441, LBA0543, PEPE_0410, LSA1782, LSEI_0072, LAF_1700, LSL_1781, LAR_1339)
- flpA (Heavy metal resistance transcriptional regulator FlpA, Crp family): 10 of 13 genomes (LEUM_A06, OEOE_0355, lp_1442, LBA0544, PEPE_0408, LSA1781, LSEI_0073, LAF_1464, LSL_1782, LAR_1338)
- LAF_1465 (Hypothetical protein): 1 of 13 genomes (LAF_1465)

Biological process: Heavy metal resistance
Effector: Oxygen
Regulator family: CRP
